Candidate Homo sapiens genes, from OCR of the figure and alias matching: TSLP, ITCH, NGF, IL33, GRPR, ST2

Caption: The interplay among the skin barrier, immune system, and nervous system in patients with AD. Skin barrier disruption promotes the release of inflammatory cytokines from keratinocytes, leading to immune activation, particularly of the Th2 pathway. Th2 cytokines initiate the inflammatory process by recruiting and activating more immune cells to the dermis. Simultaneously, various pruritogens are released, activating the cutaneous nerve fiber terminals. The itch sensation can be transmitted by histamine-dependent or histamine-independent pathways. Neuropeptides are released by efferent fibers and stimulate the immune cells to exacerbate the inflammatory process. Moreover, scratching triggered by an itch may further damage the skin barrier, leading to a vicious cycle.
Paper: The Implications of Pruritogens in the Pathogenesis of Atopic Dermatitis. Lai-San Wong, et al. Int J Mol Sci. 2021 Jul;22(13):7227. PMC8269281, F1
Pathway figure: Implications of Pruritogens in the Pathogenesis of Atopic Dermatitis
